A compound

Properties:
  Formula: C20H32O3
  Exact mass: 320.2351
  Mol weight: 320.47

Reactions:
  this compound + NAD+ <=> 3-Oxosteroid + NADH + CO2 + H+ (R12366, EC 1.1.1.170, 1.1.1.418)
  this compound + NADP+ <=> 3-Oxosteroid + CO2 + NADPH + H+ (R12406, EC 1.1.1.170)

This compound is 3beta-Hydroxysteroid-4alpha-carboxylate.
KEGG compound C22111

Comment:
  Generic compound in reaction hierarchy

Cross-references:
  PubChem: 405226303
